Organism: Synechococcus sp. (strain RCC307)

Sub-pathway: D-ribose 5-phosphate from D-ribulose 5-phosphate (non-oxidative stage)
Step 1 of 1: Ribose-5-phosphate isomerase A, gene rpiA (SynRCC307_1964), UniProt A5GVF8, EC 5.3.1.6
  aldehydo-D-ribose 5-phosphate = D-ribulose 5-phosphate [RHEA:14657]
  Function: Catalyzes the reversible conversion of ribose-5-phosphate to ribulose 5-phosphate.
  Evidence for the pathway: by sequence model

Pathway: pentose phosphate pathway (carbohydrate degradation) in Synechococcus sp. (strain RCC307).
